Sodium/potassium-transporting ATPase alpha-3 chain (gene atp1A3, UniProt Q8HYW6, BMDBP01089)

Organism: Bos taurus
Type: enzyme
General function: Inorganic ion transport and metabolism

Associated metabolites
D-Glutamic acid